Peptidoglycan biosynthesis in Solidesulfovibrio magneticus (strain ATCC 700980 / DSM 13731 / RS-1) (Desulfovibrio magneticus)

Class: Cell wall biogenesis

Member: D-alanine--D-alanine ligase, gene ddl (DMR_20330), UniProt C4XRH9, EC 6.3.2.4
  2 D-alanine + ATP = D-alanyl-D-alanine + ADP + phosphate + H(+) [RHEA:11224]
  Cofactors: Mg(2+), Mn(2+)
  Location: Cytoplasm
  Evidence for the pathway: by sequence model
Member: Phospho-N-acetylmuramoyl-pentapeptide-transferase, gene mraY (DMR_33300), UniProt C4XK72, EC 2.7.8.13
  UDP-N-acetyl-alpha-D-muramoyl-L-alanyl-gamma-D-glutamyl-meso-2,6-diaminopimeloyl-D-alanyl-D-alanine + di-trans,octa-cis-undecaprenyl phosphate = di-trans,octa-cis-undecaprenyl diphospho-N-acetyl-alpha-D-muramoyl-L-alanyl-D-glutamyl-meso-2,6-diaminopimeloyl-D-alanyl-D-alanine + UMP [RHEA:28386]
  Cofactors: Mg(2+)
  Location: Cell inner membrane; Multi-pass membrane protein
  Function: Catalyzes the initial step of the lipid cycle reactions in the biosynthesis of the cell wall peptidoglycan: transfers peptidoglycan precursor phospho-MurNAc-pentapeptide from UDP-MurNAc-pentapeptide onto the lipid carrier undecaprenyl phosphate, yielding undecaprenyl-pyrophosphoryl-MurNAc-pentapeptide, known as lipid I.
  Evidence for the pathway: by sequence model
Member: UDP-N-acetylglucosamine 1-carboxyvinyltransferase, gene murA (DMR_19030), UniProt C4XR49, EC 2.5.1.7
  phosphoenolpyruvate + UDP-N-acetyl-alpha-D-glucosamine = UDP-N-acetyl-3-O-(1-carboxyvinyl)-alpha-D-glucosamine + phosphate [RHEA:18681]
  Location: Cytoplasm
  Function: Cell wall formation. Adds enolpyruvyl to UDP-N-acetylglucosamine.
  Evidence for the pathway: by sequence model
Member: UDP-N-acetylmuramate--L-alanine ligase, gene murC (DMR_33260), UniProt C4XK68, EC 6.3.2.8
  UDP-N-acetyl-alpha-D-muramate + L-alanine + ATP = UDP-N-acetyl-alpha-D-muramoyl-L-alanine + ADP + phosphate + H(+) [RHEA:23372]
  Location: Cytoplasm
  Function: Cell wall formation.
  Evidence for the pathway: by sequence model
Member: UDP-N-acetylglucosamine--N-acetylmuramyl-(pentapeptide) pyrophosphoryl-undecaprenol N-acetylglucosamine transferase, gene murG (DMR_33270), UniProt C4XK69, EC 2.4.1.227
  di-trans,octa-cis-undecaprenyl diphospho-N-acetyl-alpha-D-muramoyl-L-alanyl-D-glutamyl-meso-2,6-diaminopimeloyl-D-alanyl-D-alanine + UDP-N-acetyl-alpha-D-glucosamine = di-trans,octa-cis-undecaprenyl diphospho-[N-acetyl-alpha-D-glucosaminyl-(1->4)]-N-acetyl-alpha-D-muramoyl-L-alanyl-D-glutamyl-meso-2,6-diaminopimeloyl-D-alanyl-D-alanine + UDP + H(+) [RHEA:31227]
  Location: Cell inner membrane; Peripheral membrane protein; Cytoplasmic side
  Evidence for the pathway: by sequence model
